Organism: Homo sapiens

Regulation collected from pathway and interaction resources:
- AR (Androgen receptor) regulates transcription of [this gene product] [HTRIdb; PMID 20610535]
- FOXP3 (Forkhead box protein P3) regulates transcription of [this gene product] [HTRIdb; PMID 20554955]
- MYC (Myc proto-oncogene protein) regulates transcription of [this gene product] [HTRIdb; PMID 18414489]
- NFKB1 (Nuclear factor NF-kappa-B p105 subunit) induces transcription of [this gene product] [KEGG, ReMap, TRRUST, DoRothEA confidence A; PMID 9733827]
- NFKBIA (NF-kappa-B inhibitor alpha) represses transcription of [this gene product] [TRRUST; PMID 9733827]
- RELA (Transcription factor p65) induces transcription of [this gene product] [KEGG, ReMap, TRRUST, DoRothEA confidence A; PMID 9733827]
- Transcription factors without a cited paper, each regulates transcription of [this gene product]: NFKB2 [HOCOMOCO, KEGG, ReMap, DoRothEA confidence B]; SPI1 [PAZAR, RegNetwork, TRED, DoRothEA confidence A]
- Binding partners, no direction known: DNAJA1 [HPRD, SPIKE; PMID 16169070]; HERPUD1 [HPRD, SPIKE; PMID 16169070, 16713569]

Intercellular roles and location: adhesion, cell adhesion, cell surface, cell surface ligand, extracellular, intracellular, ligand, plasma membrane, plasma membrane peripheral, plasma membrane transmembrane, transmembrane, transmembrane predicted

Target: CD58
Identifier: P19256
Protein name: Lymphocyte function-associated antigen 3